Protein: SERPINF1 (serpin family F member 1)
Species: Homo sapiens
Database: PhosphoSitePlus regulatory sites
Protein type: Inhibitor; Secreted; Secreted, signal peptide
UniProt: P36955

Modified sites with a known effect (3):
- S24 phosphorylation: SSCQNPAsPPEEGSP | function: molecular association, regulation | process: apoptosis, altered; carcinogenesis, altered; cell motility, altered | protein binding: LEPR (induced) | PMID 21059648
- S114 phosphorylation: ALYYDLIsSPDIHGT | domain Serpin | function: molecular association, regulation | process: apoptosis, altered; carcinogenesis, altered; cell motility, altered | protein binding: LEPR (induced) | PMID 21059648
- S227 phosphorylation: KFDSRKTsLEDFYLD | domain Serpin | function: molecular association, regulation | process: apoptosis, altered; carcinogenesis, altered; cell motility, altered | protein binding: LEPR (induced) | PMID 21059648
